Possible Homo sapiens genes, matched automatically to the figure's text: WDTC1, CS, SDHB

Caption: The shikimate pathway. Enzymes involved in the biosynthesis of chorismate.
Paper: The Biosynthetic Pathways for Shikimate and Aromatic Amino Acids in Arabidopsis thaliana. Vered Tzin, et al. Arabidopsis Book. 2010;8:e0132. PMC3244902, F2
Pathway figure: The shikimate pathway
